The Cation Channel-forming Heat Shock Protein-70 (Hsp70) Family (TC 1.A.33)

Transporter Classification Database family. Class 1: Channels/Pores; subclass 1.A: α-Type Channels.

The ubiquitous Hsp70 family includes molecular chaperones that are often found in association with membranes. One member of the Hsp70 family, Hsc70, has been incorporated into artificial lipid bilayers, and it proved to mediate stable transmembrane ion flow. Cation-selective flux occurred in well-defined, multilevel, discrete events suggesting the formation of a multi-conductance ion channel. Channel activity was ATP-dependent and ADP inhibitable (Arispe and DeMaio, 2000). Phloretin, a flavonoid, enhances the pore-forming activity of the chaperone on artificial membranes and increased the efficacy of HSP70 penetration in B16 mouse melanoma cells (Abkin et al. 2016). Cell surface localized Hsp70 binds a 32 kDa serine protease called granzyme B and takes up the protein. Uptake results in the initiation of apoptosis selectively in tumor cells presenting Hsp70 on their surfaces. The same Hsp70 may form cation-specific channels. Hsp70 also promotes cell lysis (Gross et al., 2003).

Eukaryotic members of the Hsp70 family include four well-characterized members: Hsp70, Hsc70, BIP and Mtp70. In all of these proteins, the N-terminal 44 kDa domain hydrolyzes ATP; the central 18 kDa domain interacts with target proteins (the peptide binding domain), and the C-terminal 10 kDa domain functions to allow association with co-chaperone proteins. Binding of ATP and co-chaperone influences peptide recognition while ATP hydrolysis increases the affinity for substrate peptides. Hsp70 and Hsc70 are cystolic, BIP is in the ER matrix, and Mtp70 is in the mitochondrial matrix. All of these proteins function in transmembrane polypeptide translocation. Whether channel formation is physiologically important in cells has not been determined. The MTJ-1 protein plays a role in cell surface translocation of GRP78 which appears to be a receptor for alpha 2-macroglobulin-dependent signaling (Misra et al. 2005).

The outer membranes of Mycobacteria form a thick permeability barrier and provide resistance to many antibiotics. Only few mycolate outer membrane (MOM) proteins have been identified. One identified MOMP, MMAR_0617 of Mycobacterium marinum ((B2HP37; TC# ), was purified and shown to form a large oligomeric complex with a clear single-channel conductance of 0.8 ± 0.1 ns upon reconstitution into artificial planar lipid bilayers. It has a long C-terminal threonine-rich domain with extensive modifications. It is distantly related to Hsp70 (van der Woude et al. 2013).

Except for the Mycobacterial MOMP MMAR_0617 protein, there is no evidence that bacterial chaparone proteins of this family form pores. These chaparone proteins are homologous to proteins involved in capsular polysaccharide export (TC# 9.A.41) and cell shape-determining complexes (TC# 9.B.157).

The transport reaction catalyzed by Hsc70 and MMAR_0617 is:

ions (in) ions (out)